Organism: Homo sapiens
Source: UbiBrowser, known E3 ligase substrates

Substrates (4):
- SMAD7 (SMAD family member 7): PMID 32916597
- TRAF2 (TNF receptor associated factor 2): PMID 30043491
- TRAF6 (TNF receptor associated factor 6): PMID 33839419
- TRIM37 (tripartite motif containing 37)

E3 family: RING
E3 ubiquitin ligase: TRIM37 (tripartite motif containing 37)
